Cazzaniga2014 - Blood Coagulation with Platelet Activation (BioModels MODEL1807180003)

Publication: doi:10.1155/2014/863298
Annotated as: GO:0030168, GO:0007596

Mathematical model of blood coagulation with platelet activation. Model includes factor XII, factor VIIIa fragments, meizothrombin, kallikrein, C1-inhibitor, alpha1-Antitrypsin, alpha2-Antiplasmin, fibrinogen and fibrillin.
Publication: Massive Exploration of Perturbed Conditions of the Blood Coagulation Cascade through GPU Parallelization | Paolo Cazzaniga, Marco S. Nobile, Daniela Besozzi, Matteo Bellini, Giancarlo Mauri | BioMed Research International , 6/ 2014 , Volume 2014 , DOI: 10.1155/2014/863298 | Dipartimento di Scienze Umane e Sociali, Universit`a degli Studi di Bergamo, 24129 Bergamo, Italy. SYSBIO Centre for Systems Biology, 20126 Milano, Italy. Istituto di Analisi dei Sistemi ed Informatica “Antonio Ruberti”, Consiglio Nazionale delle Ricerche, 00185 Roma, Italy | The introduction of general-purpose Graphics Processing Units (GPUs) is boosting scientific applications in Bioinformatics, Systems Biology, and Computational Biology. In these fields, the use of high-performance computing solutions is motivated by the need of performing large numbers of in silico analysis to study the behavior of biological systems in different conditions, which necessitate a computing power that usually overtakes the capability of standard desktop computers. In this work we present coagSODA, a CUDA-powered computational tool that was purposely developed for the analysis of a large mechanistic model of the blood coagulation cascade (BCC), defined according to both mass-action kinetics and Hill functions. coagSODA allows the execution of parallel simulations of the dynamics of the BCC by automatically deriving the system of ordinary differential equations and then exploiting the numerical integration algorithm LSODA. We present the biological results achieved with a massive exploration of perturbed conditions of the BCC, carried out with one-dimensional and bi-dimensional parameter sweep analysis, and show that GPU-accelerated parallel simulations of this model can increase the computational performances up to a 181× speedup compared to the corresponding sequential simulations.

Compartments: compartment (size 1)

Species
- TF: initial 5e-12
- TF:VII: symbol TF_VII; initial 0
- VII: initial 1e-08
- TF:VIIa: symbol TF_VIIa; initial 0
- VIIa: initial 1e-10
- Xa: initial 0
- IIa: initial 0
- TF:VIIa:X: symbol TF_VIIa_X; initial 0
- X: initial 1.6e-07
- TF:VIIa:Xa: symbol TF_VIIa_Xa; initial 0
- IX: initial 9e-08
- TF:VIIa:IX: symbol TF_VIIa_IX; initial 0
- IXa: initial 0
- II: initial 1.4e-06
- VIII: initial 7e-10
- VIIIa: initial 0
- IXa:VIIIa: symbol IXa_VIIIa; initial 0
- IXa:VIIIa:X: symbol IXa_VIIIa_X; initial 0
- VIIIa1-L: symbol VIIIa1_L; initial 0
- VIIIa2: initial 0
- V: initial 2e-08
- Va: initial 0
- Xa:Va: symbol Xa_Va; initial 0
- Xa:Va:II: symbol Xa_Va_II; initial 0
- mIIa: initial 0
- TFPI: initial 2.5e-09
- Xa:TFPI: symbol Xa_TFPI; initial 0
- TF:VIIa:Xa:TFPI: symbol TF_VIIa_Xa_TFPI; initial 0
- ATIII: initial 3.4e-06
- Xa:ATIII: symbol Xa_ATIII; initial 0
- mIIa:ATIII: symbol mIIa_ATIII; initial 0
- IXa:ATIII: symbol IXa_ATIII; initial 0
- IIa:ATIII: symbol IIa_ATIII; initial 0
- TF:VIIa:ATIII: symbol TF_VIIa_ATIII; initial 0
- XII: initial 3.4e-07
- XIIa: initial 0
- XIIa:XII: symbol XIIa_XII; initial 0
- PKal: initial 4.5e-07
- XIIa:PKal: symbol XIIa_PKal; initial 0
- Kal: initial 0
- XII:Kal: symbol XII_Kal; initial 0
- Kal_i: initial 0
- C1inh: initial 2.5e-06
- XIIa:C1inh: symbol XIIa_C1inh; initial 0
- XIIa:ATIII: symbol XIIa_ATIII; initial 0
- XI: initial 3.1e-08
- XI:IIa: symbol XI_IIa; initial 0
- XIa: initial 0
- XIIa:XI: symbol XIIa_XI; initial 0
- XIa:ATIII: symbol XIa_ATIII; initial 0
- XIa:C1inh: symbol XIa_C1inh; initial 0
- A1AT: initial 4.5e-05
- XIa:A1AT: symbol XIa_A1AT; initial 0
- A2AP: initial 1e-06
- XIa:A2AP: symbol XIa_A2AP; initial 0
- XIa:IX: symbol XIa_IX; initial 0
- IXa:X: symbol IXa_X; initial 0
- Xa:VIII: symbol Xa_VIII; initial 0
- VIIa:IX: symbol VIIa_IX; initial 0
- VIIa:X: symbol VIIa_X; initial 0
- Fbg: initial 9e-06
- Fbg:IIa: symbol Fbg_IIa; initial 0
- FPA: initial 0
- Fbn1: initial 0
- Fbn1:IIa: symbol Fbn1_IIa; initial 0
- FPB: initial 0
- Fbn2: initial 0
- Fbn1_2: initial 0
- Fbn1_2:IIa: symbol Fbn1_2_IIa; initial 0
- Fbn2:IIa: symbol Fbn2_IIa; initial 0

Reactions
1. R01: TF + VII => TF:VII
   rate = compartment * k01 * TF * VII
2. R02: TF:VII => TF + VII
   rate = compartment * k02 * TF_VII
3. R03: TF + VIIa => TF:VIIa
   rate = compartment * k03 * TF * VIIa
4. R04: TF:VIIa => TF + VIIa
   rate = compartment * k04 * TF_VIIa
5. R05: TF:VIIa + VII => TF:VIIa + VIIa
   rate = compartment * k05 * TF_VIIa * VII
6. R06: Xa + VII => Xa + VIIa
   rate = compartment * k06 * Xa * VII
7. R07: IIa + VII => IIa + VIIa
   rate = compartment * k07 * IIa * VII
8. R08: TF:VIIa + X => TF:VIIa:X
   rate = compartment * k08 * TF_VIIa * X
9. R09: TF:VIIa:X => TF:VIIa + X
   rate = compartment * k09 * TF_VIIa_X
10. R10: TF:VIIa:X => TF:VIIa:Xa
   rate = compartment * k10 * TF_VIIa_X
11. R11: TF:VIIa:Xa => TF:VIIa + Xa
   rate = compartment * k11 * TF_VIIa_Xa
12. R12: TF:VIIa + Xa => TF:VIIa:Xa
   rate = compartment * k12 * TF_VIIa * Xa
13. R13: TF:VIIa + IX => TF:VIIa:IX
   rate = compartment * k13 * TF_VIIa * IX
14. R14: TF:VIIa:IX => TF:VIIa + IX
   rate = compartment * k14 * TF_VIIa_IX
15. R15: TF:VIIa:IX => TF:VIIa + IXa
   rate = compartment * k15 * TF_VIIa_IX
16. R16: II + Xa => IIa + Xa
   rate = compartment * k16 * II * Xa
17. R17: IIa + VIII => IIa + VIIIa
   rate = compartment * k17 * IIa * VIII
18. R18: VIIIa + IXa => IXa:VIIIa
   rate = compartment * k18 * VIIIa * IXa
19. R19: IXa:VIIIa => VIIIa + IXa
   rate = compartment * k19_0 * IXa_VIIIa
20. R20: IXa:VIIIa + X => IXa:VIIIa:X
   rate = compartment * k20 * IXa_VIIIa * X
21. R21: IXa:VIIIa:X => IXa:VIIIa + X
   rate = compartment * k21_0 * IXa_VIIIa_X
22. R22: IXa:VIIIa:X => IXa:VIIIa + Xa
   rate = compartment * k22 * IXa_VIIIa_X
23. R23: VIIIa => VIIIa1-L + VIIIa2
   rate = compartment * k23_0 * VIIIa
24. R24: VIIIa1-L + VIIIa2 => VIIIa
   rate = compartment * k24 * VIIIa1_L * VIIIa2
25. R25: IXa:VIIIa:X => VIIIa1-L + VIIIa2 + X + IXa
   rate = compartment * k25 * IXa_VIIIa_X
26. R26: IXa:VIIIa => VIIIa1-L + VIIIa2 + IXa
   rate = compartment * k26 * IXa_VIIIa
27. R27: IIa + V => IIa + Va
   rate = compartment * k27 * IIa * V
28. R28: Xa + Va => Xa:Va
   rate = compartment * k28 * Xa * Va
29. R29: Xa:Va => Xa + Va
   rate = compartment * k29_0 * Xa_Va
30. R30: Xa:Va + II => Xa:Va:II
   rate = compartment * k30 * Xa_Va * II
31. R31: Xa:Va:II => Xa:Va + II
   rate = compartment * k31_0 * Xa_Va_II
32. R32: Xa:Va:II => Xa:Va + mIIa
   rate = compartment * k32 * Xa_Va_II
33. R33: Xa:Va + mIIa => Xa:Va + IIa
   rate = compartment * k33 * Xa_Va * mIIa
34. R34: Xa + TFPI => Xa:TFPI
   rate = compartment * k34 * Xa * TFPI
35. R35: Xa:TFPI => Xa + TFPI
   rate = compartment * k35_0 * Xa_TFPI
36. R36: TF:VIIa:Xa + TFPI => TF:VIIa:Xa:TFPI
   rate = compartment * k36 * TF_VIIa_Xa * TFPI
37. R37: TF:VIIa:Xa:TFPI => TF:VIIa:Xa + TFPI
   rate = compartment * k37 * TF_VIIa_Xa_TFPI
38. R38: TF:VIIa + Xa:TFPI => TF:VIIa:Xa:TFPI
   rate = compartment * k38 * TF_VIIa * Xa_TFPI
39. R39: Xa + ATIII => Xa:ATIII
   rate = compartment * k39 * Xa * ATIII
40. R40: mIIa + ATIII => mIIa:ATIII
   rate = compartment * k40 * mIIa * ATIII
41. R41: IXa + ATIII => IXa:ATIII
   rate = compartment * k41 * IXa * ATIII
42. R42: IIa + ATIII => IIa:ATIII
   rate = compartment * k42 * IIa * ATIII
43. R43: TF:VIIa + ATIII => TF:VIIa:ATIII
   rate = compartment * k43 * TF_VIIa * ATIII
44. R44: XII => XIIa
   rate = compartment * k44 * XII
45. R45: XIIa + XII => XIIa:XII
   rate = compartment * k45 * XIIa * XII
46. R46: XIIa:XII => XIIa + XII
   rate = compartment * k46_0 * XIIa_XII
47. R47: XIIa:XII => 2 XIIa
   rate = compartment * k47 * XIIa_XII
48. R48: XIIa + PKal => XIIa:PKal
   rate = compartment * k48 * XIIa * PKal
49. R49: XIIa:PKal => XIIa + PKal
   rate = compartment * k49_0 * XIIa_PKal
50. R50: XIIa:PKal => XIIa + Kal
   rate = compartment * k50 * XIIa_PKal
51. R51: XII + Kal => XII:Kal
   rate = compartment * k51 * XII * Kal
52. R52: XII:Kal => XII + Kal
   rate = compartment * k52_0 * XII_Kal
53. R53: XII:Kal => XIIa + Kal
   rate = compartment * k53 * XII_Kal
54. R54: PKal + Kal => 2 Kal
   rate = compartment * k54 * PKal * Kal
55. R55: Kal => Kal_i
   rate = compartment * k55 * Kal
56. R56: XIIa + C1inh => XIIa:C1inh
   rate = compartment * k56 * XIIa * C1inh
57. R57: XIIa + ATIII => XIIa:ATIII
   rate = compartment * k57 * XIIa * ATIII
58. R58: XI + IIa => XI:IIa
   rate = compartment * k58 * XI * IIa
59. R59: XI:IIa => XI + IIa
   rate = compartment * k59 * XI_IIa
60. R60: XI:IIa => XIa + IIa
   rate = compartment * k60 * XI_IIa
61. R61: XIIa + XI => XIIa:XI
   rate = compartment * k61 * XIIa * XI
62. R62: XIIa:XI => XIIa + XI
   rate = compartment * k62_0 * XIIa_XI
63. R63: XIIa:XI => XIIa + XIa
   rate = compartment * k63 * XIIa_XI
64. R64: XIa + XI => 2 XIa
   rate = compartment * k64 * XIa * XI
65. R65: XIa + ATIII => XIa:ATIII
   rate = compartment * k65 * XIa * ATIII
66. R66: XIa + C1inh => XIa:C1inh
   rate = compartment * k66 * XIa * C1inh
67. R67: XIa + A1AT => XIa:A1AT
   rate = compartment * k67 * XIa * A1AT
68. R68: XIa + A2AP => XIa:A2AP
   rate = compartment * k68 * XIa * A2AP
69. R69: XIa + IX => XIa:IX
   rate = compartment * k69 * XIa * IX
70. R70: XIa:IX => XIa + IX
   rate = compartment * k70_0 * XIa_IX
71. R71: XIa:IX => XIa + IXa
   rate = compartment * k71 * XIa_IX
72. R72: IXa + X => IXa:X
   rate = compartment * k72 * IXa * X
73. R73: IXa:X => IXa + X
   rate = compartment * k73_0 * IXa_X
74. R74: IXa:X => IXa + Xa
   rate = compartment * k74 * IXa_X
75. R75: Xa + VIII => Xa:VIII
   rate = compartment * k75 * Xa * VIII
76. R76: Xa:VIII => Xa + VIII
   rate = compartment * k76_0 * Xa_VIII
77. R77: Xa:VIII => Xa + VIIIa
   rate = compartment * k77 * Xa_VIII
78. R78: VIIa + IX => VIIa:IX
   rate = compartment * k78 * VIIa * IX
79. R79: VIIa:IX => VIIa + IX
   rate = compartment * k79 * VIIa_IX
80. R80: VIIa:IX => VIIa + IXa
   rate = compartment * k80 * VIIa_IX
81. R81: VIIa + X => VIIa:X
   rate = compartment * k81 * VIIa * X
82. R82: VIIa:X => VIIa + X
   rate = compartment * k82_0 * VIIa_X
83. R83: VIIa:X => VIIa + Xa
   rate = compartment * k83 * VIIa_X
84. R84: Fbg + IIa => Fbg:IIa
   rate = compartment * k84 * Fbg * IIa
85. R85: Fbg:IIa => Fbg + IIa
   rate = compartment * k85 * Fbg_IIa
86. R86: Fbg:IIa => Fbn1 + IIa + FPA
   rate = compartment * k86 * Fbg_IIa
87. R87: Fbn1 + IIa => Fbn1:IIa
   rate = compartment * k87 * Fbn1 * IIa
88. R88: Fbn1:IIa => Fbn1 + IIa
   rate = compartment * k88 * Fbn1_IIa
89. R89: Fbn1:IIa => Fbn2 + IIa + FPB
   rate = compartment * k89 * Fbn1_IIa
90. R90: 2 Fbn1 => Fbn1_2
   rate = compartment * k90 * Fbn1^2
91. R91: Fbn1_2 => 2 Fbn1
   rate = compartment * k91 * Fbn1_2
92. R92: Fbn1_2 + IIa => Fbn1_2:IIa
   rate = compartment * k92 * Fbn1_2 * IIa
93. R93: Fbn1_2:IIa => Fbn1_2 + IIa
   rate = compartment * k93 * Fbn1_2_IIa
94. R94: Fbn1_2:IIa => Fbn1_2 + IIa + FPB
   rate = compartment * k94 * Fbn1_2_IIa
95. R95: Fbn2 + IIa => Fbn2:IIa
   rate = compartment * k95 * Fbn2 * IIa
96. R96: Fbn2:IIa => Fbn2 + IIa
   rate = compartment * k96 * Fbn2_IIa

Rules and equations
- Hill_function = dummy_variable_max_IIa^1.6124 / (dummy_variable_max_IIa^1.6123 + 2.4279e-09^1.6123)
- epsilon_max = epsilon_max0 + (1 - epsilon_max0) * Hill_function
- k73_0 = k73 / epsilon_max
- k76_0 = k76 / epsilon_max
- k82_0 = k82 / epsilon_max
- k19_0 = k19 / epsilon_max
- k21_0 = k21 / epsilon_max
- k23_0 = k23 / epsilon_max
- k29_0 = k29 / epsilon_max
- k31_0 = k31 / epsilon_max
- k35_0 = k35 / epsilon_max
- k46_0 = k46 / epsilon_max
- k49_0 = k49 / epsilon_max
- k52_0 = k52 / epsilon_max
- k62_0 = k62 / epsilon_max
- k70_0 = k70 / epsilon_max
- d(dummy_variable_max_IIa)/dt = {k16 * II * Xa + k33 * Xa_Va * mIIa - k42 * IIa * ATIII - k58 * XI * IIa + k59 * XI_IIa + k60 * XI_IIa - k84 * Fbg * IIa + k85 * Fbg_IIa + k86 * Fbg_IIa - k87 * Fbn1 * IIa + k88 * Fbn1_IIa + k89 * Fbn1_IIa - k92 * Fbn1_2 * IIa + k93 * Fbn1_2_IIa + k94 * Fbn1_2_IIa - k95 * Fbn2 * IIa + k96 * Fbn2_IIa if rateOf(IIa) > 0; otherwise 0}

Functions
- rateOf(a) = notanumber

Parameters
k01 = 3.2e+06; k02 = 0.031; k03 = 2.3e+07; k04 = 3.1e-05; k05 = 440000; k06 = 1.3e+07; k07 = 23000; k08 = 2.5e+07; k09 = 0.0105; k10 = 6; k11 = 19; k12 = 2.2e+07
k13 = 1e+07; k14 = 2.4; k15 = 1.8; k16 = 7500; k17 = 2e+07; k18 = 1e+07; k19 = 0.0001; k20 = 1e+08; k21 = 1e-05; k22 = 8.2; k23 = 6e-05; k24 = 22000
k25 = 0.001; k26 = 0.001; k27 = 2e+07; k28 = 4e+08; k29 = 0.2; k30 = 1e+08; k31 = 103; k32 = 63.5; k33 = 1.5e+07; k34 = 900000; k35 = 0.00036; k36 = 3.2e+08
k37 = 0.011; k38 = 5e+07; k39 = 1500; k40 = 7100; k41 = 490; k42 = 7100; k43 = 230; k44 = 0.0005; k45 = 1e+08; k46 = 750; k47 = 0.033; k48 = 1e+08
k49 = 3600; k50 = 40; k51 = 1e+08; k52 = 45.3; k53 = 5.7; k54 = 27000; k55 = 0.011; k56 = 3600; k57 = 21.6; k58 = 1e+08; k59 = 5; k60 = 0.00013
k61 = 1e+08; k62 = 200; k63 = 0.00057; k64 = 3.19e+06; k65 = 320; k66 = 1800; k67 = 100; k68 = 4300; k69 = 1e+08; k70 = 41; k71 = 7.7; k72 = 1e+08
k73 = 0.64; k74 = 0.0007; k75 = 1e+08; k76 = 2.1; k77 = 0.023; k78 = 1e+08; k79 = 0.9; k80 = 3.6e-05; k81 = 1e+08; k82 = 210; k83 = 1.6e-06; k84 = 1e+08
k85 = 636; k86 = 84; k87 = 1e+08; k88 = 742; k89 = 7.4; k90 = 1e+06; k91 = 0.064; k92 = 1e+08; k93 = 701; k94 = 49; k95 = 1e+08; k96 = 1000
dummy_variable_max_IIa = 0; epsilon_max0 = 0.01; Clotting_time = 0; Metabolite_60 (Initial for Fbg) = 9e-06

Initial assignments
- Metabolite_60 = Fbg

Events
- Clotting Time: when Fbg < 0.3 * Metabolite_60, set Clotting_time = time